Fatty acid biosynthesis in Streptomyces albus J1074
Subsystem of Salb-GEM, a genome-scale metabolic model of Streptomyces albus J1074. It holds 4 reactions and 18 genes.
The model file names no subsystems; reactions are grouped by the subsystem or pathway that their identifiers have in BiGG, VMH, KEGG or MetaCyc, so a group may be only a fragment of its pathway.

reaction | equation | compartment | EC | gene rule | PMID
(3R)-3-hydroxybutanoyl-[acyl-carrier protein]:NADP+ oxidoreductase | (3R)-3-Hydroxybutanoyl-[acyl-carrier protein] + Nicotinamide adenine dinucleotide phosphate <-> Acetoacetyl-ACP + H+ + Nicotinamide adenine dinucleotide phosphate - reduced | cytoplasm | 1.1.1.-, 1.1.1.100, 2.3.1.85, 2.3.1.86 | XNR_0357 or XNR_0358 or XNR_0665 or XNR_0752 or XNR_0913 or XNR_3651 or XNR_4492 or XNR_4600 or XNR_5221 or XNR_5537 or XNR_5752 or XNR_5806 or XNR_5911 | -
acetyl-CoA:malonyl-[acyl-carrier protein] C-acetyltransferase (decarboxylating) | Acetyl-CoA + Malonyl-[acyl-carrier protein] <-> Acetoacetyl-ACP + CO2 + Coenzyme A | cytoplasm | 2.3.1.180 | XNR_0588 | -
carboxybiotin-carboxyl-carrier-protein:acetyl-CoA carboxytransferase | Acetyl-CoA + Carboxybiotin-carboxyl-carrier protein <-> Holo-[carboxylase] + Malonyl-CoA | cytoplasm | 6.4.1.2 | XNR_2273 or XNR_4019 or (XNR_4211 and XNR_2648 and XNR_2273) or XNR_4211 or XNR_2273 or XNR_4019 or (XNR_4211 and XNR_2648 and XNR_2273) or XNR_4211 | -
biotin-carboxyl-carrier-protein:carbon-dioxide ligase (ADP-forming) | ATP + Holo-[carboxylase] + Bicarbonate -> ADP + Carboxybiotin-carboxyl-carrier protein + H+ + Phosphate | cytoplasm | 6.3.4.14 | XNR_2273 or XNR_4019 or XNR_4211 | -

Genes: XNR_2273, XNR_4019, XNR_4211, XNR_2648, XNR_0357, XNR_0358, XNR_0665, XNR_0752, XNR_0913, XNR_3651, XNR_4492, XNR_4600, XNR_5221, XNR_5537, XNR_5752, XNR_5806, XNR_5911, XNR_0588